Schematic representation of paraquat-mediated innate immune responses in a Drosophila PD model
Innate immune responses to paraquat exposure in a Drosophila model of Parkinson’s disease. Urmila Maitra, et al. Sci Rep. 2019;9:12714. PMC6722124, F7

Schematic representation of paraquat-mediated innate immune responses in a Drosophila PD model. Short-term PQ exposure regulates genes involved in the Drosophila innate immunity. PQ activates full-length Relish p110 by proteolytic cleavage and induces nuclear translocation of Relish p68. In the dopaminergic neurons, PQ-induced Relish activation leads to poor survival, mobility defects and loss of specific dopaminergic neuron clusters. PQ-mediated toxicity involves components of the IMD pathway, the adapter protein, IMD and the downstream caspase, DREDD. PQ inhibits Relish-dependent induction of AMPs through activation of pirk, a negative regulator of the IMD pathway. PQ-mediated suppression of AMPs disrupts the innate immune response thereby increasing susceptibility to Gram-negative bacterial infections. On the other hand, PQ might also directly activate other unknown factors which might interact with either Relish, DREDD and/or Pirk and lead to suppression of AMPs. Dotted lines represent hypothetical pathways regulating immune responses downstream of PQ.

Possible Drosophila melanogaster genes, matched automatically to the figure's text: imd, da, Dredd, pirk
